A drug

## Properties
  Formula: C26H35N3O2. C4H6O4
  Exact mass: 539.2995
  Mol weight: 539.66

## Efficacy
  Antipsychotic

## Targets
  DRD2

## Pathways of the targets
  Neuroactive ligand-receptor interaction (hsa04080)
  Gap junction (hsa04540)

## Class
  Neuropsychiatric agent
  DG01478  Dopamine antagonist
  DG01474  Dopamine D2-receptor antagonist

The drug described above: Mazapertine succinate (USAN)
KEGG drug D02670

## Classification
  Drug groups > Neuropsychiatric agent > DG01478  Dopamine antagonist > DG01474  Dopamine D2-receptor antagonist
  Target-based classification of drugs > G Protein-coupled receptors > Rhodopsin family > Dopamine > DRD2

## Cross-references
  CAS: 134208-18-7
  PubChem: 17396839
  LigandBox: D02670
